Reaction: NADH (MNXM10) + 2 H(+) (MNXM1) + 3-(2,3-dihydroxyphenyl)propanoate (MNXM826) = 3-[(5S,6R)-5,6-dihydroxycyclohexa-1,3-dienyl]propanoic acid (MNXM730694) + NAD(+) (MNXM8)
Mass and charge balanced.
Compounds:
- NADH (MNXM10; chebi:57945), C21H27N7O14P2, charge -2, SMILES NC(=O)C1=CN([C@@H]2O[C@H](COP(=O)([O-])OP(=O)([O-])OC[C@H]3O[C@@H](N4C=NC5=C4N=CN=C5N)[C@H](O)[C@@H]3O)[C@@H](O)[C@H]2O)C=CC1
- H(+) (MNXM1; mnx:PROTON), H, charge 1, SMILES [H+]
- 3-(2,3-dihydroxyphenyl)propanoate (MNXM826; chebi:46951), C9H9O4, charge -1, SMILES O=C([O-])CCC1=C(O)C(O)=CC=C1
- 3-[(5S,6R)-5,6-dihydroxycyclohexa-1,3-dienyl]propanoic acid (MNXM730694; chebi:10472), C9H12O4, charge 0, SMILES O=C(O)CCC1=CC=C[C@H](O)[C@@H]1O
- NAD(+) (MNXM8; chebi:57540), C21H26N7O14P2, charge -1, SMILES NC(=O)C1=CC=C[N+]([C@@H]2O[C@H](COP(=O)([O-])OP(=O)([O-])OC[C@H]3O[C@@H](N4C=NC5=C4N=CN=C5N)[C@H](O)[C@@H]3O)[C@@H](O)[C@H]2O)=C1

The same reaction in each source database:
- KEGG: cis-3-(Carboxy-ethyl)-3,5-cyclo-hexadiene-1,2-diol + NAD+ <=> 3-(2,3-Dihydroxyphenyl)propanoate + NADH + H+

Names: 3-(cis-5,6-dihydroxycyclohexa-1,3-dien-1-yl)propanoate:NAD+ oxidoreductase; 3-(cis-5,6-dihydroxycyclohexa-1,3-dien-1-yl)propanoate dehydrogenase
EC numbers: 1.3.1.87 (3-(cis-5,6-dihydroxycyclohexa-1,3-dien-1-yl)propanoate dehydrogenase)
Source identifiers: KEGG R06784
MetaNetX MNXR149685
